Neryl diphosphate (cpd01681) in ModelSEED biochemistry

formula C10H17O7P2, charge -3, mass 312.0; SMILES CC(C)=CCC/C(C)=C\COP(=O)([O-])OP(=O)([O-])[O-]; InChIKey GVVPGTZRZFNKDS-YFHOEESVSA-K

Synonyms: (2Z)-neryl diphosphate; (2Z)-3,7-dimethylocta-2,6-dien-1-yl diphosphate; NPP; Neryl pyrophosphate; neryl diphosphate trianion; neryl pyrophosphate; omega,Z-neryl diphosphate

KEGG C02569; MetaCyc CPD-461; ChEBI 57665

Formed in:
- Isopentenyldiphosphate + DMAPP => PPi + Neryl diphosphate (rxn01214, EC 2.5.1.28)
Consumed in:
- Neryl diphosphate => PPi + beta-Phellandrene (rxn16531, EC 4.2.3.51)
- Neryl diphosphate => PPi + (+)-beta-Phellandrene (rxn16532, EC 4.2.3.51)
- Neryl diphosphate => PPi + (-)-beta-Phellandrene (rxn16533, EC 4.2.3.51)
- Neryl diphosphate => PPi + alpha-Terpinene (rxn21604)
- Neryl diphosphate => PPi + (+)-2-carene (rxn21605)
- Neryl diphosphate => PPi + alpha-Pinene (rxn21608)
- Neryl diphosphate => PPi + (R)-(-)-alpha-Phellandrene (rxn21609)
- Neryl diphosphate => PPi + Limonene (rxn21610)
- Isopentenyldiphosphate + Neryl diphosphate => PPi + (2Z,6Z)-Farnesyl diphosphate (rxn22282, EC 2.5.1.92)
- Neryl diphosphate + 2,4-dihydroxy-6-pentylbenzoic acid => PPi + CBNRA (rxn24485, EC 2.5.1.-)
- Neryl diphosphate => PPi + Beta-phellandrene (rxn25012, EC 4.2.3.51)
- H2O + Neryl diphosphate <=> PPi + 1,8-Cineol (rxn54132)
- H2O + Neryl diphosphate => PPi + Nerol (rxn55957)